Organism: Oryza sativa

Steps in order:

Step 1: 4-coumarate--CoA ligase
Equation: 4-coumarate + ATP + CoA-SH -> 4-coumaroyl-CoA + PPi + AMP
Compartment: cytosol
Enzyme or catalyst: 4-coumarate--CoA ligase, ligase activity (EC 6)
4-coumarate is converted into 4-coumaroyl-CoA by enzymatic activity of 4-coumarate--CoA ligase.
Where:
  4-coumarate = trans-4-coumaric acid
  CoA-SH = coenzyme A(4-)
  4-coumarate--CoA ligase = any of 4 coumarate-CoA ligase like 7 (LOC_OS07G17970.1) (4CLL7), 4 coumarate-CoA ligase like 2 (LOC_OS02G46970.1) (4CL2), 4-coumarate--CoA ligase-like 7 (LOC_OS03G05780.1) (4CLL1), 4 coumarate-CoA ligase like 3 (LOC_OS02G08100.1) (4CL3), 4-coumarate-CoA ligase like 6 (LOC_OS01G67540.1) (4CLL6), 4 coumarate-CoA ligase like 4 (LOC_OS06G44620.1) (4CL4), 4-coumarate--CoA ligase like 5 (LOC_Os08g34790.1) (4CL5), 4 coumarate-CoA ligase like 4 (LOC_OS03G04000.1) (4CLL4), 4 coumarate-CoA ligase like 9 (LOC_OS04G24530.1) (4CLL9), 4 coumarate-CoA ligase like 2 (LOC_OS10G42800.1) (4CLL2), 4 coumarate-CoA ligase like 1 (LOC_OS08G14760.1) (4CL1), 4 coumarate-CoA ligase like 3 (LOC_OS08G04770.1) (4CLL3), 4 coumarate-CoA ligase like 5 (LOC_OS01G67530.1) (4CLL5)
Followed by: step 14, step 5, step 2
Leads on, in another pathway, to: 4-coumaroyl-CoA+coumaroyl-CoA+malonyl-CoA+NADPH->isoliquiritigenin+coenzyme A+CO2+NADP++H2O; Naringenin-chalcone synthase

Step 2: 4-coumaroyl-CoA+shikimate+coumaroyl-CoA->4-coumaroylshikimate+coenzyme A
Equation: 4-coumaroyl-CoA + SKM + coumaroyl-CoA -> 4-coumaroylshikimate + CoA-SH
Compartment: cytosol
Enzyme or catalyst: hydroxycinnamoyl-CoA transferase, acyltransferase activity, transferring groups other than amino-acyl groups (EC 2.3.1)
Where:
  SKM = shikimic acid
  4-coumaroylshikimate = 4-coumaroylshikimic acid
  hydroxycinnamoyl-CoA transferase = any of hydroxycinnamoyl-CoA:shikimate/quinate hydroxycinnamoyltransferase (LOC_OS02G39850.1) (OsI_08038), hydroxycinnamoyl-CoA:shikimate/quinate hydroxycinnamoyltransferase (LOC_OS04G42250.1) (HCT1)
Followed by: step 3

Step 3: 4-coumaroylshikimate+NADPH+O2->caffeoylshikimate+NADP++H2O
Equation: 4-coumaroylshikimate + NADPH + H+ + O2 -> caffeoylshikimate + NADP+ + H2O
Compartment: cytosol
Enzyme or catalyst: 5-O-(4-coumaroyl)-D-quinate 3'-monooxygenase (LOC_OS05G41440.1) (OsI_20449), monooxygenase activity
Followed by: step 4

Step 4: caffeoylshikimate+coenzyme A->caffeoyl-CoA+shikimate
Equation: caffeoylshikimate + CoA-SH -> caffeoyl-CoA + SKM
Compartment: cytosol
Enzyme or catalyst: hydroxycinnamoyl-CoA transferase, acyltransferase activity, transferring groups other than amino-acyl groups (EC 2.3.1)
Followed by: step 8

Step 5: 4-coumaroyl-CoA+quinate+coumaroyl-CoA->4-coumaroylquinate+coenzyme A
Equation: 4-coumaroyl-CoA + quinate + coumaroyl-CoA -> 4-coumaroylquinate + CoA-SH
Compartment: cytosol
Enzyme or catalyst: hydroxycinnamoyl-CoA transferase, acyltransferase activity, transferring groups other than amino-acyl groups (EC 2.3.1)
Where:
  quinate = (-)-quinic acid
Followed by: step 6

Step 6: 4-coumaroylquinate+NADPH+O2->caffeoylquinate+NADP++H2O
Equation: 4-coumaroylquinate + NADPH + H+ + O2 -> caffeoylquinate + NADP+ + H2O
Compartment: cytosol
Enzyme or catalyst: 5-O-(4-coumaroyl)-D-quinate 3'-monooxygenase (LOC_OS05G41440.1) (OsI_20449), monooxygenase activity
Followed by: step 7

Step 7: caffeoylquinate+coenzyme A->caffeoyl-CoA+quinate
Equation: caffeoylquinate + CoA-SH -> caffeoyl-CoA + quinate
Compartment: cytosol
Enzyme or catalyst: hydroxycinnamoyl-CoA transferase, acyltransferase activity, transferring groups other than amino-acyl groups (EC 2.3.1)
Followed by: step 8

Step 8: caffeoyl-CoA+ S-adenosyl-L-methionine-> feruloyl-CoA + S-adenosyl-L-homocysteine
Equation: AdoMet + caffeoyl-CoA -> AdoHcy + feruloyl-CoA
Compartment: cytosol
Where:
  AdoMet = S-adenosyl-L-methionine zwitterion
  AdoHcy = S-adenosyl-L-homocysteine zwitterion
  feruloyl-CoA = trans-feruloyl-CoA
Follows, from another pathway: caffeate+coenzyme A+ATP->caffeoyl-CoA+AMP+diphosphate
Followed by: step 9
Leads on, in another pathway, to: Tyramine N-feruloyltransferase

Step 9: feruloyl-CoA+NADPH->coniferyl aldehyde+NADP++coenzyme A
Equation: feruloyl-CoA + NADPH -> coniferyl aldehyde + NADP+ + CoA-SH
Compartment: cytosol
Enzyme or catalyst: cinnamoyl-CoA reductase, cinnamoyl-CoA reductase (NADP+) activity (EC 1.2.1.44)
Where:
  cinnamoyl-CoA reductase = any of cinnamoyl-CoA reductase (LOC_OS08G34280.1) (OsI_29384), cinnamoyl-CoA reductase (LOC_OS09G25150.1) (Os09g0419200)
Followed by: step 10, step 13

Step 10: coniferyl aldehyde+NADPH+O2->5-hydroxy-coniferaldehyde+NADP++H2O
Equation: NADPH + O2 + H+ + coniferyl aldehyde -> 5-hydroxy-coniferaldehyde + NADP+ + H2O
Compartment: cytosol
Enzyme or catalyst: cytochrome P450, monooxygenase activity
Where:
  cytochrome P450 = any of cytochrome P450 (LOC_OS10G36848.1) (Os10g0512400), cytochrome P450 (LOC_OS03G02180.1) (Os03g0112900)
Followed by: step 11

Step 11: 5-hydroxy-coniferaldehyde+S-adenosyl-L-methionine->S-adenosyl-L-homocysteine+sinapaldehyde
Equation: 5-hydroxy-coniferaldehyde + AdoMet -> AdoHcy + sinapaldehyde
Compartment: cytosol
Enzyme or catalyst: O-methyltransferase, O-methyltransferase activity (EC 2.1.1)
Where:
  sinapaldehyde = (E)-sinapaldehyde
  O-methyltransferase = any of O-methyltransferase (LOC_OS12G13800.1), O-methyltransferase (LOC_OS12G09770.1), O-methyltransferase (LOC_OS08G06100.1) (COMT), O-methyltransferase (NANMT1), O-methyltransferase (LOC_OS04G01470.1)
Followed by: step 12

Step 12: sinapaldehyde+NADPH->sinapyl-alcohol+NADP+
Equation: sinapaldehyde + NADPH + H+ -> sinapyl-alcohol + NADP+
Compartment: cytosol
Enzyme or catalyst: cinnamyl alcohol dehydrogenase (LOC_OS02G09490.1) (CAD2), cinnamyl-alcohol dehydrogenase activity (EC 1.1.1.195)

Step 13: coniferyl aldehyde+NADPH->coniferyl alcohol+NADP+
Equation: coniferyl aldehyde + NADPH + H+ -> coniferyl alcohol + NADP+
Compartment: cytosol
Enzyme or catalyst: cinnamyl alcohol dehydrogenase (LOC_OS02G09490.1) (CAD2), cinnamyl-alcohol dehydrogenase activity (EC 1.1.1.195)
Where:
  coniferyl alcohol = coniferol

Step 14: 4-coumaroyl-CoA+coumaroyl-CoA+NADPH->coumaraldehyde+NADP++coenzyme A
Equation: 4-coumaroyl-CoA + coumaroyl-CoA + NADPH + H+ -> coumaraldehyde + NADP+ + CoA-SH
Compartment: cytosol
Enzyme or catalyst: cinnamoyl-CoA reductase, cinnamoyl-CoA reductase (NADP+) activity (EC 1.2.1.44)
Followed by: step 15

Step 15: coumaraldehyde+NADPH->coumaryl-alcohol+NADP+
Equation: coumaraldehyde + NADPH + H+ -> coumaryl-alcohol + NADP+
Compartment: cytosol
Enzyme or catalyst: cinnamyl alcohol dehydrogenase (LOC_OS02G09490.1) (CAD2), cinnamyl-alcohol dehydrogenase activity (EC 1.1.1.195)

Members (23): 4CL1, 4CL2, 4CL3, 4CL4, 4CL5, 4CLL1, 4CLL2, 4CLL3, 4CLL4, 4CLL5, 4CLL6, 4CLL7, 4CLL9, CAD2, COMT, HCT1, LOC_OS04G01470, LOC_Os12g09770, LOC_Os12g13800, NANMT1, Os03g0112900, Os09g0419200, Os10g0512400
Oryza sativa Indica Group genes: OsI_08038, OsI_20449, OsI_29384

These steps make up the pathway: Phenylpropanoid biosynthesis
Plant Reactome R-OSA-1119316; GO: phenylpropanoid biosynthetic process (GO:0009699)

Part of: Secondary metabolism

phenylpropanoid biosynthesis (lignin biosynthesis): Biosynthesis of the three monolignols, p-coumaryl alcohol, coniferyl alcohol, and sinapyl alcohol
Developed by Gramene.org
Evidence (PubMed): 15452707, 16443696, 19116760, 16380417, 2235510, 18627494